Curated chemical-gene interactions, Comparative Toxicogenomics Database
Organism: organism not stated

Effects on cell and tissue processes:
- [Mustard Gas results in decreased cell redox homeostasis] which results in decreased abundance of the compound, in Lung (PMID 29569912)

Compound: Antioxidants (MeSH D000975)
